Hydroxymethylglutaryl-CoA synthase (ERG13, UniProt P54839)

Organism: Saccharomyces cerevisiae S288C
EC: 2.3.3.10

Function:
This enzyme condenses acetyl-CoA with acetoacetyl-CoA to form HMG-CoA, which is the substrate for HMG-CoA reductase.

Reactions catalysed:
Acetyl-CoA + Acetoacetyl-CoA + Water => 3-Hydroxy-3-methylglutaryl-CoA + Coenzyme A